MNXR144776: generic free fatty acid assembly

Reaction: 280 hexadecanoate (MNXM108) + 90 (9Z)-octadecenoate (MNXM1364393) + 56 tetradecanoate (MNXM314) + 574 cis-hexadec-7-enoate (MNXM5089) = 255.6 generic fatty acid chain for free molecules (mass) (MNXM8643)
Not balanced or not checked.
Compounds:
- hexadecanoate (MNXM108; chebi:7896), C16H31O2, charge -1, SMILES CCCCCCCCCCCCCCCC(=O)[O-]
- (9Z)-octadecenoate (MNXM1364393; chebi:30823), C18H33O2, charge -1, SMILES CCCCCCCC/C=C\CCCCCCCC(=O)[O-]
- tetradecanoate (MNXM314; chebi:30807), C14H27O2, charge -1, SMILES CCCCCCCCCCCCCC(=O)[O-]
- cis-hexadec-7-enoate (MNXM5089; seedM:cpd16618)
- generic fatty acid chain for free molecules (mass) (MNXM8643; seedM:cpd16601)

The same reaction in each source database:
- ModelSEED rxn12304 (generic free fatty acid assembly; AFATTYACID_FREE-ASSEMBLY-RXN): 0.28 Palmitate + 0.09 Oleate + 0.056 Myristic acid + 0.574 cis-hexadec-7-enoate = 0.2556 generic fatty acid chain for free molecules (mass)
